CMC1: pathway-derived functional interactions
Reactome functional interaction network. Organism: Homo sapiens.

- CMC1 is acted on by [activation] HIGD1A, HIGD2A, RAB5IF.
- CMC1 is acted on by [catalysis, same complex, shared input] COA3.
- CMC1 is acted on by [catalysis] COA5, COQ10A, COQ10B, COX11, COX15, COX16, COX19, SCO1, SCO2.
- CMC1 is functionally linked, without direction, to [same complex, shared input] COX4I1, COX4I2, COX5A, COX6C, COX7B, COX7C, COX8A, COX8C, MT-CO1, MT-CO2, TIMM21.
- CMC1 is functionally linked, without direction, to [same complex] COA1, COX14, SMIM20, SURF1.
- CMC1 is functionally linked, without direction, to [same reaction] PET100, PET117, PNKD, TACO1, TMEM223.
- CMC1 is functionally linked, without direction, to [shared input] COX17, COX6A1, COX6A2, COX6B1, COX6B2, COX7A1, COX7A2, COX7A2L, MT-CO3, NDUFA4.